KCNAB3 (Homo sapiens): relations recorded in HumanCyc
Pathway Commons derived these pairs by rule from the database's reactions. Any PMIDs belong to those reactions, and may not test the pair.

KCNAB3 catalyses a step that follows the step catalysed by SLC24A1.
KCNAB3 catalyses a step that precedes the step catalysed by SLC24A1.
KCNAB3 controls transport of the chemical potassium(1+) [PMID 9023774, 9230439, 9452476, 9831708, 10025409, 10219239 and 51 more].